OCRL (Homo sapiens): relations recorded in Recon X
The pairs below are inferred automatically from reactions and complexes. Any citations are for those, not for the pair itself.

OCRL catalyses a step that follows the step catalysed by PI4K2A [PMID 7721860, 7761412, 9211928, 9367159, 10358929, 10764818 and 1 more]; PI4KB [PMID 7721860, 7761412, 9211928, 9367159, 10358929, 10764818 and 1 more].
OCRL catalyses a step that precedes the step catalysed by HCST [PMID 7624799, 7713498, 7721860, 7761412, 8246984, 9113989 and 5 more]; PIK3C2A [PMID 7624799, 7713498, 7721860, 7761412, 8246984, 8634694 and 12 more]; PIK3C2B [PMID 7624799, 7713498, 7721860, 7761412, 8246984, 9113989 and 5 more]; PIK3C2G [PMID 7624799, 7713498, 7721860, 7761412, 8246984, 8634694 and 13 more]; PIK3CA [PMID 7624799, 7713498, 7721860, 7761412, 8246984, 9113989 and 5 more]; PIK3CB [PMID 7624799, 7713498, 7721860, 7761412, 8246984, 9113989 and 5 more]; PIK3CD [PMID 7624799, 7713498, 7721860, 7761412, 8246984, 9113989 and 5 more]; PIK3CG [PMID 7624799, 7713498, 7721860, 7761412, 8246984, 9113989 and 5 more]; PIK3R1 [PMID 7624799, 7713498, 7721860, 7761412, 8246984, 9113989 and 5 more]; PIK3R2 [PMID 7624799, 7713498, 7721860, 7761412, 8246984, 9113989 and 5 more]; PIK3R3 [PMID 7624799, 7713498, 7721860, 7761412, 8246984, 9113989 and 5 more]; PIK3R5 [PMID 7624799, 7713498, 7721860, 7761412, 8246984, 9113989 and 5 more]; PLCB3 [PMID 1644792, 2167438, 7607669, 7612006, 7633416, 7721860 and 20 more]; PLCB4 [PMID 1644792, 2167438, 7607669, 7612006, 7633416, 7721860 and 20 more]; PLCD1 [PMID 1644792, 2167438, 7607669, 7612006, 7633416, 7721860 and 20 more]; PLCD3 [PMID 1644792, 2167438, 7607669, 7612006, 7633416, 7721860 and 20 more]; PLCD4 [PMID 1644792, 2167438, 7607669, 7612006, 7633416, 7721860 and 20 more]; PLCE1 [PMID 1644792, 2167438, 7607669, 7612006, 7633416, 7721860 and 20 more]; PLCG1 [PMID 1644792, 2167438, 7607669, 7612006, 7633416, 7721860 and 20 more]; PLCG2 [PMID 1644792, 2167438, 7607669, 7612006, 7633416, 7721860 and 20 more]; PLCH1 [PMID 1644792, 2167438, 7607669, 7612006, 7633416, 7721860 and 20 more]; PLCH2 [PMID 1644792, 2167438, 7607669, 7612006, 7633416, 7721860 and 20 more]; PLCL1 [PMID 1644792, 2167438, 7607669, 7612006, 7633416, 7721860 and 20 more]; PLCXD2 [PMID 1644792, 2167438, 7607669, 7612006, 7633416, 7721860 and 20 more]; PLCZ1 [PMID 1644792, 2167438, 7607669, 7612006, 7633416, 7721860 and 20 more].
OCRL controls consumption of 1-phosphatidyl-1D-myo-inositol 4,5-bisphosphate [PMID 7721860, 7761412, 10764818, 12915445].
OCRL controls production of 1-phosphatidyl-1D-myo-inositol 4-phosphate(3-) [PMID 7721860, 7761412, 10764818, 12915445].